Brain Tumor, Primary
Organism: Homo sapiens
Source: DisGeNet, disease

Members (33):
ALK, AMOT, CCND1, CDK4, CDKN2A, CYP2C9, DAPK1, DLL1, DTX2, EML4, FJX1, HES5, HRAS, IL2, IQGAP1, IQGAP2, ITGB2, MGMT, NRARP, PCNA, PON1, PTCH1, RELA, S100B, SIRT1, SMO, SOD2, SOX2, SPP1, TGFBR2, TGM2, VEGFA, YAP1